4'-demethylrebeccamycin synthase
EC 4.3.3.5
Class: Lyases > Carbon-nitrogen lyases > Amine-lyases
Systematic name: 4'-demethylrebeccamycin D-glucose-lyase
Also called: arcyriaflavin A N-glycosyltransferase; RebG

Reaction
4'-O-demethylrebeccamycin + H2O = dichloro-arcyriaflavin A + beta-D-glucose

Reactions in KEGG
4'-O-Demethylrebeccamycin + H2O <=> Dichloroarcyriaflavin A + beta-D-Glucose (R09568)

Substrates
4'-O-demethylrebeccamycin; H2O

Products
dichloroarcyriaflavin A; beta-D-glucose

Pathways
Staurosporine biosynthesis (map00404)
Metabolic pathways (map01100)
Biosynthesis of secondary metabolites (map01110)

Comment
This enzyme catalyses a step in the biosynthesis of rebeccamycin, an indolocarbazole alkaloid produced by the bacterium Lechevalieria aerocolonigenes. The enzyme is a glycosylase, and acts in the reverse direction to that shown. It has a wide substrate range, and was shown to glycosylate several substrates, including the staurosporine aglycone, EJG-III-108A, J-104303, 6-N-methyl-arcyriaflavin C and indolo-[2,3-a]-carbazole [1,2].

Orthologs
4'-demethylrebeccamycin synthase (rebG, K19888)

History
EC 4.3.3.5 created 2010

References
Ohuchi T et al. Cloning and expression of a gene encoding N-glycosyltransferase (ngt) from Saccarothrix aerocolonigenes ATCC39243. J Antibiot (Tokyo) 53:393-403 (2000) PMID:10866221
Zhang C et al. RebG- and RebM-catalyzed indolocarbazole diversification. Chembiochem 7:795-804 (2006) PMID:16575939
